Organism: Homo sapiens
Location: Membrane; Multi-pass membrane protein (Probable)
General function: Involved in bile acid:sodium symporter activity
Specific function: The ubiquitous expression and the conservation of the sequence in distant animal species suggest that the gene codes for a protein with housekeeping functions
Domains: SBF (PF01758)

Associated metabolites
Sodium

Gene Ontology
Component: membrane part; membrane; intrinsic to membrane; integral to membrane; cell part
Function: transmembrane transporter activity; substrate-specific transmembrane transporter activity; organic acid transmembrane transporter activity; organic acid:sodium symporter activity; bile acid:sodium symporter activity; transporter activity
Process: establishment of localization; ion transport; cation transport; anion transport; organic anion transport; monovalent inorganic cation transport; transport; sodium ion transport

References
PMID 15772651, PMID 8733135, PMID 3186440

Protein: P3 protein (gene SLC10A3, UniProt P09131, HMDBP02334); also called Solute carrier family 10 member 3